Reaction class: C1a-C4a:*-O4a:C1c-C1c
KEGG reaction class RC01986 (atom-type changes at the reaction centre, the different atoms and the matched atoms)

## Substrate-product pairs
  Iridodial / Iridotrial

## Reactions
  Iridodial <=> Iridotrial (R05089)
